Trim12a: innate immunity interactions
Curated in InnateDB. Organism: Mus musculus.

Trim12a interacts with Cebpd (physical association; Trim12a dna). chromatin immunoprecipitation array, macrophage, bone marrow, PMID 19270711